iECSE_1348: Pentose Phosphate Pathway
Organism: Escherichia coli SE11
12 reactions and 13 genes.

1. Glucose 6-phosphate dehydrogenase, EC 1.1.1.363, 1.1.1.49
   D-Glucose 6-phosphate + NADP+ ⇌ 6-phospho-D-glucono-1,5-lactone + H+ + NADPH  (cytosol)
   Genes: ECSE_2027
   Rhea 15842, 15843; KEGG R00835; MetaNetX MNXR99907

2. 6-phosphogluconolactonase, EC 3.1.1.31
   6-phospho-D-glucono-1,5-lactone + H2O → 6-Phospho-D-gluconate + H+  (cytosol)
   Genes: ECSE_0820
   Rhea 12559, 12556; KEGG R02035; MetaNetX MNXR102539

3. 6-phosphogluconate dehydratase, EC 4.2.1.12
   6-Phospho-D-gluconate → 2-Dehydro-3-deoxy-D-gluconate 6-phosphate + H2O  (cytosol)
   Genes: ECSE_2026
   Rhea 17280, 17278; KEGG R02036; MetaNetX MNXR97898

4. 2-dehydro-3-deoxy-phosphogluconate aldolase, EC 4.1.2.14, 4.1.2.55
   2-Dehydro-3-deoxy-D-gluconate 6-phosphate → Glyceraldehyde 3-phosphate + Pyruvate  (cytosol)
   Genes: ECSE_2025
   Rhea 17092, 17091; KEGG R05605; MetaNetX MNXR97897

5. Transaldolase, EC 2.2.1.2
   Glyceraldehyde 3-phosphate + Sedoheptulose 7-phosphate ⇌ D-Erythrose 4-phosphate + D-Fructose 6-phosphate  (cytosol)
   Genes: ECSE_2745 or ECSE_0008
   Rhea 17056, 17055; KEGG R01827; MetaNetX MNXR104715

6. Sedoheptulose 1,7-bisphosphate D-glyceraldehyde-3-phosphate-lyase, EC 4.1.2.13
   Sedoheptulose 1,7-bisphosphate ⇌ Dihydroxyacetone phosphate + D-Erythrose 4-phosphate  (cytosol)
   Genes: ECSE_3189
   Rhea 30167, 30170; KEGG R01829; MetaNetX MNXR99461

7. Transketolase, EC 2.2.1.1
   D-Erythrose 4-phosphate + D-Xylulose 5-phosphate ⇌ D-Fructose 6-phosphate + Glyceraldehyde 3-phosphate  (cytosol)
   Genes: ECSE_2746
   Rhea 27627, 27628; KEGG R01830; MetaNetX MNXR104869

8. Transketolase, EC 2.2.1.1
   Alpha-D-Ribose 5-phosphate + D-Xylulose 5-phosphate ⇌ Glyceraldehyde 3-phosphate + Sedoheptulose 7-phosphate  (cytosol)
   Genes: ECSE_2746
   MetaNetX MNXR104868

9. Phosphofructokinase (s7p), EC 2.7.1.11
   ATP + Sedoheptulose 7-phosphate → ADP + H+ + Sedoheptulose 1,7-bisphosphate  (cytosol)
   Genes: ECSE_4204
   Rhea 31445, 31446; KEGG R01843; MetaNetX MNXR102510

10. Phosphogluconate dehydrogenase, EC 1.1.1.44, 1.1.1.351
   6-Phospho-D-gluconate + NADP+ → CO2 + NADPH + D-Ribulose 5-phosphate  (cytosol)
   Genes: ECSE_2303
   Rhea 10116, 10117; KEGG R01528; MetaNetX MNXR100389

11. Ribulose 5-phosphate 3-epimerase, EC 5.1.3.1
   D-Ribulose 5-phosphate ⇌ D-Xylulose 5-phosphate  (cytosol)
   Genes: ECSE_3647
   Rhea 13677, 13680; KEGG R01529; MetaNetX MNXR104083

12. Ribose-5-phosphate isomerase, EC 5.3.1.6
   Alpha-D-Ribose 5-phosphate ⇌ D-Ribulose 5-phosphate  (cytosol)
   Genes: ECSE_3176 or ECSE_4388
   MetaNetX MNXR104084